Organism: Mus musculus

Ligands in cell-cell communication lists:
- 5-HT-DOPA (made or released through Ddc): listed by CellChatDB v2; SerotoninDopamin signalling; non-protein signaling
- 5HT (made or released through Tph1+Tph2+Ddc+Slc18a1+Slc18a2): listed by NeuronChatDB; Neurotransmitter
- Serotonin: listed by MEBOCOST; metabolite receptor; PMID 23183509

Receptor: Htr3b
Protein name: 5-hydroxytryptamine receptor 3B